Organism: Shewanella pealeana ATCC 700345
Source: RegPrecise 3
Regulator type: Transcription factor
Regulation mode: repressor
Size: 5 genes in 2 operons
Method: comparative genomics reconstruction; positions are relative to the first gene's start codon

Regulated operons:
- nrdA-nrdB-SO2417. Sites: ACACCATATATAGTGT at -165 (score 5.2); ACCATATATAGTGTGT at -163 (score 4.2). Genes: nrdA (Spea_2064): Ribonucleotide reductase of class Ia (aerobic), alpha subunit (EC 1.17.4.1); nrdB (Spea_2063): Ribonucleotide reductase of class Ia (aerobic), beta subunit (EC 1.17.4.1); SO2417 (Spea_2062): Ferredoxin.
- nrdD-nrdG. Sites: gCgCcAcATATtGTGa at -81 (score 3.6); GCACTATATATAGTGT at -50 (score 5.1). Genes: nrdD (Spea_2619): Ribonucleotide reductase of class III (anaerobic), large subunit (EC 1.17.4.2); nrdG (Spea_2618): Ribonucleotide reductase of class III (anaerobic), activating protein (EC 1.97.1.4).

Regulon: NrdR regulon
Biological process: Deoxyribonucleotide biosynthesis
Effector: Deoxyribonucleotides
Regulator family: NrdR
Regulator locus tag: Spea_1161
Regulog: NrdR - Shewanellaceae
